Adipose tissues
Organism: Homo sapiens
Source: UniProt tissue, tissue

Members (15):
- ACACA, ADRB3, ANGPTL8, APLNR, APOBEC3A, C1QTNF9B, EDF1, MRAP, NCOA4, NNT, PDE3B, S100A16, SERPINI2, SLC29A1, ZBTB7A